A drug

## Properties
- Formula: C20H23N
- Exact mass: 277.1831
- Mol weight: 277.40

## Efficacy
- Antidepressant, Selective noradrenaline reuptake inhibitor (NRI)

## Targets
- SLC6A2 (NAT1)

## Pathways of the targets
- Synaptic vesicle cycle (hsa04721)

## Metabolism
- Enzyme: CYP2D6

## Class
- Neuropsychiatric agent
- DG01730  Non-selective monoamine reuptake inhibitor
- DG01729  Tetracyclic antidepressant
- Metabolizing enzyme substrate
- DG01644  CYP2D6 substrate

Name of this drug: Maprotiline (USAN)
KEGG drug D02566

## Classification
- Anatomical Therapeutic Chemical (ATC) classification > N NERVOUS SYSTEM > N06 PSYCHOANALEPTICS > N06A ANTIDEPRESSANTS > N06AA Non-selective monoamine reuptake inhibitors > N06AA21 Maprotiline
- Drug groups > Neuropsychiatric agent > DG01730  Non-selective monoamine reuptake inhibitor > DG00941  Maprotiline
- Drug groups > Neuropsychiatric agent > DG01729  Tetracyclic antidepressant > DG00941  Maprotiline
- Drug groups > Metabolizing enzyme substrate > DG01644  CYP2D6 substrate > DG00941  Maprotiline
- Target-based classification of drugs > Transporters > Solute carrier family > SLC6 > SLC6A2 (NAT1)
- Drug metabolizing enzymes and transporters [br08309.html] > Drug metabolizing enzymes

## Comment
- Same as: C07107
- ATC code: N06AA21
- Chemical structure group: DG00941
- Product (DG00941): D00818<JP>

## Cross-references
- CAS: 10262-69-8
- PubChem: 17396737
- PDB-CCD: A1LX3[PDBj]
- LigandBox: D02566
- NIKKAJI: J9.818C
